Caption: Overview of structural diversity in saponin aglycones. The saponin biosynthesis pathway begins with acetyl-CoA, which via the mevalonate pathway is converted to the linear 30-carbon precursor squalene (yellow). Squalene is oxidized to 2,3-oxidosqualene, which is cyclized to the cycloartane aglycone, the dedicated precursor for sterol biosynthesis in plants (green). Cholesterol is the dedicated precursor for the synthesis of steroidal saponins (violet) and steroidal glycoalkaloids (blue). The triterpenoid saponins (orange) are synthesized from 2,3-oxidosqualene that is cyclized to specialized triterpene aglycones. Enzyme and pathway names are italicized. Dashed arrows imply multiple steps in the pathway.
Paper: Metabolic and functional diversity of saponins, biosynthetic intermediates and semi-synthetic derivatives. Tessa Moses, et al. Crit Rev Biochem Mol Biol. 2014 Nov;49(6):439-462. PMC4266039, F1
Pathway figure: Overview of structural diversity in saponin aglycones
